Naglu mouse PMID:17185018
GO-CAM causal activity model. Organism: Mus musculus.
Gene products: Lamp1, Lamp2, Naglu, Tomm20

Steps, upstream to downstream:
1. activity of Naglu [mutant phenotype: PMID 17185018]
   is causally upstream of or within step 2 (protein metabolic process) [mutant phenotype: PMID 17185018]

2. protein metabolic process
   occurs in: lysosome [PMID 17185018]

3. activity of Naglu [mutant phenotype: PMID 17185018]
   is causally upstream of or within step 4 (protein metabolic process) [mutant phenotype: PMID 17185018]

4. protein metabolic process
   occurs in: neuron [PMID 17185018]

5. activity of Lamp1 [direct assay: PMID 17185018]
   occurs in: lysosome [PMID 17185018]

6. activity of Lamp2 [direct assay: PMID 17185018]
   occurs in: lysosome [PMID 17185018]

7. activity of Tomm20 [direct assay: PMID 17185018]
   occurs in: cell periphery [PMID 17185018]